Organism: Blochmanniella pennsylvanica (strain BPEN)

Sub-pathway: AMP from IMP
Step 1 of 2: Adenylosuccinate synthetase, gene purA (BPEN_086), UniProt Q494F3, EC 6.3.4.4
  IMP + L-aspartate + GTP = N(6)-(1,2-dicarboxyethyl)-AMP + GDP + phosphate + 2 H(+) [RHEA:15753]
  Cofactors: Mg(2+)
  Location: Cytoplasm
  Function: Plays an important role in the de novo pathway of purine nucleotide biosynthesis. Catalyzes the first committed step in the biosynthesis of AMP from IMP.
  Evidence for the pathway: by sequence model

Pathway: AMP biosynthesis via de novo pathway (purine metabolism) in Blochmanniella pennsylvanica (strain BPEN).
